# anaerobic carbon monoxide dehydrogenase
EC 1.2.7.4
Class: Oxidoreductases > Acting on the aldehyde or oxo group of donors > With an iron-sulfur protein as acceptor
Systematic name: carbon-monoxide,water:ferredoxin oxidoreductase
Also called: Ni-CODH; carbon-monoxide dehydrogenase (ferredoxin)

Reaction
  CO + H2O + 2 oxidized ferredoxin = CO2 + 2 reduced ferredoxin + 2 H+

Reactions in KEGG
  2,4-Diamino-6-nitrotoluene <=> 2,4-Diamino-6-hydroxylaminotoluene (R08034)
  Methyl-Co(III) corrinoid protein + CoA + CO2 + Reduced ferredoxin <=> Acetyl-CoA + Co(I) corrinoid protein + H2O + Oxidized ferredoxin (R09317)
  CO + H2O + 2 Oxidized ferredoxin <=> CO2 + 2 Reduced ferredoxin + 2 H+ (R07157)

Substrates
  CO; H2O; oxidized ferredoxin

Products
  CO2; reduced ferredoxin; H+

Pathways
  Nitrotoluene degradation (map00633)
  Methane metabolism (map00680)
  Carbon fixation pathways in prokaryotes (map00720)
  Metabolic pathways (map01100)
  Microbial metabolism in diverse environments (map01120)

Comment
  This prokaryotic enzyme catalyses the reversible reduction of CO2 to CO. The electrons are transferred to redox proteins such as ferredoxin. In purple sulfur bacteria and methanogenic archaea it catalyses the oxidation of CO to CO2, which is incorporated by the Calvin-Benson-Basham cycle or released, respectively. In acetogenic and sulfate-reducing microbes it catalyses the reduction of CO2 to CO, which is incorporated into acetyl CoA by EC 2.3.1.169, CO-methylating acetyl-CoA synthase, with which the enzyme forms a tight complex in those organisms. The enzyme contains five metal clusters per homodimeric enzyme: two nickel-iron-sulfur clusters called the C-Clusters, one [4Fe-4S] D-cluster; and two [4Fe-4S] B-clusters. In methanogenic archaea additional [4Fe-4S] clusters exist, presumably as part of the electron transfer chain. In purple sulfur bacteria the enzyme forms complexes with the Ni-Fe-S protein EC 1.12.7.2, ferredoxin hydrogenase, which catalyse the overall reaction: CO + H2O = CO2 + H2. cf. EC 1.2.5.3, aerobic carbon monoxide dehydrogenase.

Orthologs
  anaerobic carbon-monoxide dehydrogenase catalytic subunit (cooS, acsA, K00198)
  anaerobic carbon-monoxide dehydrogenase, CODH/ACS complex subunit alpha (cdhA, K00192)

History
  EC 1.2.7.4 created 2003 (EC 1.2.99.2 created 1982, modified 1990, modified 2003, incorporated 2015), modified 2016

References
  Ragsdale SW et al. Properties of purified carbon monoxide dehydrogenase from Clostridium thermoaceticum, a nickel, iron-sulfur protein. J Biol Chem 258:2364-9 (1983) PMID:6687389
  Diekert G and Ritter M. Purification of the nickel protein carbon monoxide dehydrogenase of Clostridium thermoaceticum. FEBS Lett 151:41-4 (1983) PMID:6687458
  Bonam D and Ludden PW. Purification and characterization of carbon monoxide dehydrogenase, a nickel, zinc, iron-sulfur protein, from Rhodospirillum rubrum. J Biol Chem 262:2980-7 (1987) PMID:3029096
  Drennan CL et al. Life on carbon monoxide: X-ray structure of Rhodospirillum rubrum Ni-Fe-S carbon monoxide dehydrogenase. Proc Natl Acad Sci U S A 98:11973-8 (2001) PMID:11593006
  Dobbek H et al. Crystal structure of a carbon monoxide dehydrogenase reveals a [Ni-4Fe-5S] cluster. Science 293:1281-5 (2001) PMID:11509720
  Doukov TI et al. A Ni-Fe-Cu center in a bifunctional carbon monoxide dehydrogenase/acetyl-CoA synthase. Science 298:567-72 (2002) PMID:12386327
  Can M et al. Structure, function, and mechanism of the nickel metalloenzymes, CO dehydrogenase, and acetyl-CoA synthase. Chem Rev 114:4149-74 (2014) PMID:24521136
